Events in order:
1. Molecular initiating event: Decreased steroidogenesis, Proteomic alterations in the adult Leydig cell [molecular level]
2. Key event: Decreased, steroidogenic protein expression [cellular level]
3. Key event: Decreased steroidogenesis, Increased Apoptosis of Adult Leydig Cells [tissue level]
4. Key event: Decreased steroidogenesis, Alterations in the Leydig Cell Cytoskeleton [tissue level]
5. Adverse outcome: Decreased sperm quantity or quality in the adult, Decreased fertility [individual level]

Taxa (evidence): Rattus norvegicus (high), Homo sapiens (high)
Life stages: Adult, reproductively mature (high)
Sex: Male (high)

Name: Modulation of Adult Leydig Cell Function Subsequent to Proteomic Alterations in the Adult Leydig Cell
Adverse outcome pathway 70, AOP-Wiki. Short name: Decreased Adult Testosterone 1